Compound: Acanthoside D
KEGG compound C10543
Also called: (-)-Syringaresinol di-beta-D-glucoside

## Properties
Formula: C34H46O18
Exact mass: 742.2684
Mol weight: 742.7182

## Cross-references
CAS: 66791-77-3
PubChem: 12726
ChEBI: 2375
3DMET: B03942
NIKKAJI: J405.567E
